microRNA: hsa-miR-29b-3p
Species: Mus musculus
Database: miRTarBase
Content: experimentally tested microRNA to target interactions; genes are those of the organism named

Repressed targets with strong evidence (2):
- Mmp24 (matrix metallopeptidase 24): Luciferase reporter assay, qRT-PCR; PMID 21305051
- Mmp15 (matrix metallopeptidase 15): Luciferase reporter assay, qRT-PCR, Other; PMID 21305051

Weak evidence from HITS-CLIP聽, PMID 24038734 (2):
Pigs, Tmem127
